Organism: Clostridium novyi NT
Source: RegPrecise 3
Regulator type: Transcription factor
Regulation mode: activator
Size: 2 genes in 1 operons
Method: comparative genomics reconstruction; positions are relative to the first gene's start codon

Regulated operons:
Operon grtP-garK
  Site: TATTGTGCATTTGAACAATA at -97 (score 6.4)
  grtP (NT01CX_0983): D-glycerate transporter, GntP family
  garK (NT01CX_0984): Glycerate kinase (EC 2.7.1.31)

Regulon: SdaR regulon
Biological process: Glycerate utilization
Effector: D-glycerate
Regulator family: SdaR
Regulator locus tag: NT01CX_0982
Regulog: SdaR - Clostridia-1
